Pathway figure: New Insight into the Effects of Metformin on Diabetic Retinopathy, Aging and Cancer: Nonapoptotic Cell Death, Immunosuppression, and Effects beyond the AMPK Pathway
Paper: New Insight into the Effects of Metformin on Diabetic Retinopathy, Aging and Cancer: Nonapoptotic Cell Death, Immunosuppression, and Effects beyond the AMPK Pathway. Sheng-Kai Hsu, et al. Int J Mol Sci. 2021 Sep;22(17):9453. PMC8430477, F5
Text mining of the figure suggests these Homo sapiens genes: GPX4, SLC7A11, SLC3A2
Text mining of the figure suggests these Mus musculus genes: Gpx4, Slc7a11, Slc3a2

Caption: Metformin triggers ferroptosis. Metformin downregulates GPX4 by upregulating miR-324-3p; this contributes to the increased accumulation of lipid ROS and further promotes ferroptosis.
